Left side:
- N-hydroxy-L-tryptophan [N-hydroxy-L-tryptophanate]: CHEBI:58728; formula C11H11N2O3, charge -1; SMILES O=C([O-])[C@H](Cc1c[nH]c2ccccc12)NO
- reduced [NADPH--hemoprotein reductase]: GENERIC:11964; reactive part FMNH2 (CHEBI:57618)
- O2 [dioxygen]: CHEBI:15379; formula O2, charge 0; SMILES O=O
Right side:
- N,N-dihydroxy-L-tryptophan [N,N-dihydroxy-L-tryptophanate]: CHEBI:58729; formula C11H11N2O4, charge -1; SMILES O=C([O-])[C@H](Cc1c[nH]c2ccccc12)N(O)O
- oxidized [NADPH--hemoprotein reductase]: GENERIC:11965; reactive part FMN (CHEBI:58210)
- H2O [water]: CHEBI:15377; formula H2O, charge 0; SMILES O
- H(+) [hydron]: CHEBI:15378; formula H, charge 1; SMILES [H+]
Reaction SMILES (left to right): O=C([O-])[C@H](CC1=CNC2=C1C=CC=C2)NO.CC1=C(C)C=C2C(=C1)NC1=C(NC(=O)NC1=O)N2C[C@H](O)[C@H](O)[C@H](O)COP(=O)([O-])[O-].O=O>>O=C([O-])[C@H](CC1=CNC2=C1C=CC=C2)N(O)O.CC1=C(C)C=C2C(=C1)/N=C1/C(=O)[N-]C(=O)N=C1N2C[C@H](O)[C@H](O)[C@H](O)COP(=O)([O-])[O-].[H]O[H].[H+]
Status: approved, chemically balanced.

Literature: PMID:10922360

These participants make up RHEA:25009: N-hydroxy-L-tryptophan + reduced [NADPH--hemoprotein reductase] + O2 = N,N-dihydroxy-L-tryptophan + oxidized [NADPH--hemoprotein reductase] + H2O + H(+)
Cross-references: MetaCyc RXN-12062; KEGG R09584
Comment: RHEA:25009 part of RHEA:33279
